# Q80H93+UBC
Organism: Homo sapiens
Identifier: complex of P0CG48_Q80H93

Regulation collected from pathway and interaction resources:
- ADRM1+PSMA1+PSMA2+PSMA3+PSMA4+PSMA5+PSMA6+PSMA7+PSMB1+PSMB2+PSMB3+PSMB4+PSMB5+PSMB6+PSMB7+PSMC1+PSMC2+PSMC3+PSMC4+PSMC5+PSMC6+PSMD1+PSMD11+PSMD12+PSMD13+PSMD14+PSMD2+PSMD3+PSMD4+PSMD6+PSMD7+PSMD8+SEM1 complex inhibits Q80H93+UBC [SIGNOR; PMID 15571818]